MNXR121322: thiosulfate reductase (quinone)

Reaction: thiosulfate + an electron-transfer quinol = hydrogen sulfide + 2 H(+) + an electron-transfer quinone + sulfite
Mass and charge balanced.
EC numbers: 1.8.5.5 (thiosulfate reductase (quinone)); 1.8.5.8 (eukaryotic sulfide quinone oxidoreductase)

The same reaction in each source database:
- MetaCyc RXN-18002: hydrogen sulfide + sulfite + an electron-transfer quinone + H+ <=> thiosulfate + an electron-transfer quinol
- ModelSEED rxn41811: H+ + Sulfite + H2S + ETR-Quinones = H2S2O3 + ETR-Quinols
